CblR regulon
Halobacterium sp. NRC-1, RegPrecise 3

Biological process: Cobalamin biosynthesis
Regulog: CblR - Halobacteriales
Regulator type: Transcription factor
Size: 32 genes in 7 operons
Method: comparative genomics reconstruction; positions are relative to the first gene's start codon

Regulated operons:
Operon cbiT-cbiL-cbiF-cbiG-cbiH-cbiH-VNG1558H-VNG1559H-cbiK-VNG1562H-cobT
  Site: AATACAATCAAAATTGTTTT at -45 (score 5.6)
  cbiT (VNG1550G): Cobalt-precorrin-6y C15-methyltransferase [decarboxylating] (EC 2.1.1.-)
  cbiL (VNG1551G): Cobalt-precorrin-2 C20-methyltransferase (EC 2.1.1.130)
  cbiF (VNG1553G): Cobalt-precorrin-4 C11-methyltransferase (EC 2.1.1.133)
  cbiG (VNG1554G): Cobalamin biosynthesis protein CbiG
  cbiH (VNG1555G): Cobalt-precorrin-3b C17-methyltransferase
  cbiH (VNG1557G): Cobalt-precorrin-3b C17-methyltransferase
  VNG1558H: conserved cobalamin operon protein
  VNG1559H: conserved cobalamin operon protein
  cbiK (VNG1561Cm): Sirohydrochlorin cobaltochelatase (EC 4.99.1.3) / Putative 2Fe-2S ferredoxin CbiW involved in B12 biosynthesis
  VNG1562H: conserved cobalamin operon protein
  cobT (VNG1564H): Nicotinate-nucleotide--dimethylbenzimidazole phosphoribosyltransferase (EC 2.4.2.21)
Operon cobN-cbiC-cbiJ
  Site: AAATCAACCATAGTTGTAAT at -240 (score 5.5)
  cobN (VNG1566G): CobN component of cobalt chelatase involved in B12 biosynthesis
  cbiC (VNG1567G): Cobalt-precorrin-8x methylmutase (EC 5.4.1.2)
  cbiJ (VNG1568G): Cobalt-precorrin-6y C5-methyltransferase (EC 2.1.1.-)
Operon cbiD-II
  Site: TATGCAACCACAGTTGGGTT at -44 (score 4.8)
  cbiD-II (VNG1570H): B12 biosynthesis-related protein, possible CbiD equivalent
Operon nrdA1-nrdB1
  Sites: TGATCAACTTAGATTGTACT at -153 (score 4.9); TCTACAAGTTTAGTTGGTAA at -133 (score 4.6)
  nrdA1 (VNG2384G): Ribonucleotide reductase of class Ia (aerobic), alpha subunit (EC 1.17.4.1)
  nrdB1 (VNG2383G): Ribonucleotide reductase of class Ia (aerobic), beta subunit (EC 1.17.4.1)
Operon cbiM-cbiN-cbiQ-cbiO
  Site: AATACAAATTCAGTTGTTCT at -69 (score 5.2)
  cbiM (VNG1635G): Substrate-specific component CbiM of cobalt ECF transporter
  cbiN (VNG1634G): Additional substrate-specific component CbiN of cobalt ECF transporter
  cbiQ (VNG1632G): Transmembrane component CbiQ of energizing module of cobalt ECF transporter
  cbiO (VNG1631G): ATPase component CbiO of energizing module of cobalt ECF transporter
Operon chlID
  Site: ATTACAACTATGGTTGATTT at -9 (score 5.5)
  chlID (VNG1565G): ChlI component of cobalt chelatase involved in B12 biosynthesis / ChlD component of cobalt chelatase involved in B12 biosynthesis
Operon cobT-cbiA-btuR-cbiP-VNG1577C-cbiB-cobS-cobY-cobD-cbiZ
  Site: AACCCAACTGTGGTTGCATA at -219 (score 4.8)
  cobT (VNG1572C): Nicotinate-nucleotide--dimethylbenzimidazole phosphoribosyltransferase (EC 2.4.2.21)
  cbiA (VNG1573G): Cobyrinic acid A,C-diamide synthase
  btuR (VNG1574G): Cob(I)alamin adenosyltransferase (EC 2.5.1.17)
  cbiP (VNG1576G): Cobyric acid synthase
  VNG1577C: conserved cobalamine operon protein, HAD family hydrolase
  cbiB (VNG1578H): Adenosylcobinamide-phosphate synthase
  cobS (VNG1580H): Cobalamin synthase
  cobY (VNG1581C): Predicted adenosylcobinamide-phosphate guanylyltransferase CobY (EC 2.7.7.62)
  cobD (VNG1582G): L-threonine 3-O-phosphate decarboxylase (EC 4.1.1.81)
  cbiZ (VNG1583C): Adenosylcobinamide amidohydrolase (EC 3.5.1.90)
